MNXR169869: reaction in the MetaNetX namespace

Reaction: UDP (MNXM1102128) + H(+) (MNXM1) + 16alpha-hydroxyestrone 16-O-(beta-D-glucuronate) (MNXM468411) = UDP-alpha-D-glucuronate (MNXM1104890) + 16alpha-hydroxyestrone (MNXM3794)
Mass and charge balanced.

The same reaction in each source database:
- Rhea 52452: 16alpha-hydroxyestrone + UDP-alpha-D-glucuronate = 16alpha-hydroxyestrone 16-O-(beta-D-glucuronate) + UDP + H(+)
